MED24 (mediator complex subunit 24)
Signalling relations curated in SPIKE. Organism: Homo sapiens.

- Interacts with: RXRA (IP) [PMID 16189514]; MED10 (Y2H) [PMID 17145710]; PPARG (IP) [PMID 9653119, 16189514]; SMAD1 [PMID 12167862]; SMAD2 [PMID 12167862]; HNF4A [PMID 12101254]; MED14 (Y2H) [PMID 17145710]; MED26 (Y2H) [PMID 17145710]; MED9 (Y2H) [PMID 17145710]; MED29 (Y2H) [PMID 17145710]; ESR2 [PMID 11867769]; MED19 (Y2H) [PMID 17145710]; CDK19 (Y2H) [PMID 17145710]